Pathway figure: (Left) Notch pathway:  Notch ligands (e
Paper: Hes1 in malignant tumors: from molecular mechanism to therapeutic potential. Liping Zhang, et al. Front Immunol. 2025;16(NA). PMC12313500, F3
Possible Homo sapiens genes, matched automatically to the figure's text: FGF2, EGFR, NGF, SHH, SMO, CTNNB1, HES1, ATF2

Caption: (Left) Notch pathway: Notch ligands (e.g., Delta/Jagged) on adjacent cells bind to receptors on the target cell membrane. Cleavage by ADAM proteases and γ-secretase releases NICD, which translocates to the nucleus, binds CSL with co-activators (e.g., MAML), and initiates transcription of hes1. (Right) Other pathways: - Wnt: Binds Frizzled/LRP5/6 to activate β-catenin nuclear translocation and hes1 transcription via Tcf/Lef; - Hedgehog (Hh): Binds Ptch to release Smo inhibition, activating Gli for direct hes1 promoter binding; - FGF2: Recruits ATF2 to the Hes1 promoter; - NGF: Binds p75NTR to upregulate Hes1 via NF-κB; - EGF: Modulates Hes1 through ERK/AKT cascades
